Caption: Initiation of coagulation in DIC. Pathogens, dead cells, and their derived molecular pattern molecules (PAMPs and DAMPs) can signal through PRRs to induce TF expression and microparticle release from monocytes, and to promote synthesis of proinflammatory cytokines that further amplify TF expression, thus initiating coagulation via the extrinsic pathway. In parallel, contact activation with FXIIa generation can occur on the surface of the pathogens, PAMPs, DAMPs, and cell debris. In particular, bacteria-derived long-chain polyphosphates (LC-poly-Ps) and platelet-derived short-chain polyphosphates (SC-poly-P), and the extracellular nucleic acids (DNA/RNA) can induce contact-mediated autoactivation of FXII and trigger coagulation via the intrinsic pathway. Both pathways converge into the common coagulation mechanism, leading to thrombin generation and downstream platelet activation and fibrin and thrombus formation.
Paper: Disseminated intravascular coagulation and its immune mechanisms. Narcis I. Popescu, et al. Blood. 2022 Mar 31;139(13):1973-1986. PMC8972096, F3
Pathway figure: Disseminated intravascular coagulation and its immune mechanisms
